MNXR206514: reaction in the MetaNetX namespace

Reaction: FADH2 (MNXM1105762) + (2E,9Z,12Z)-octadecatrienoyl-CoA (MNXM146682) + 2 H(+) (MNXM1) = FAD (MNXM1364149) + linoleoyl-CoA
Mass and charge balanced.
Compounds:
- FADH2 (MNXM1105762; chebi:58307), C27H33N9O15P2, charge -2, SMILES CC1=CC2=C(C=C1C)N(C[C@H](O)[C@H](O)[C@H](O)COP(=O)([O-])OP(=O)([O-])OC[C@H]1O[C@@H](N3C=NC4=C3N=CN=C4N)[C@H](O)[C@@H]1O)C1=C(N2)C(=O)NC(=O)N1
- (2E,9Z,12Z)-octadecatrienoyl-CoA (MNXM146682; chebi:77558), C39H60N7O17P3S, charge -4, SMILES CCCCC/C=C\C/C=C\CCCCC/C=C/C(=O)SCCNC(=O)CCNC(=O)[C@H](O)C(C)(C)COP(=O)([O-])OP(=O)([O-])OC[C@H]1O[C@@H](N2C=NC3=C2N=CN=C3N)[C@H](O)[C@@H]1OP(=O)([O-])[O-]
- H(+) (MNXM1; mnx:PROTON), H, charge 1, SMILES [H+]
- FAD (MNXM1364149; chebi:57692), C27H33N9O15P2, charge 0, SMILES CC1=CC2=C(C=C1C)N(C[C@H](O)[C@H](O)[C@H](O)COP(=O)(O)OP(=O)(O)OC[C@H]1O[C@@H](N3C=NC4=C3N=CN=C4N)[C@H](O)[C@@H]1O)C1=NC(=O)NC(=O)C1=N2
- linoleoyl-CoA (named as in the source reaction)

The same reaction in each source database:
- VMH RE1516M: Flavin adenine dinucleotide oxidized + linoleic coenzyme A => Flavin adenine dinucleotide reduced + trans,cis,cis-2,9,12-octadecatrienoyl-CoA
- VMH RE1516X: Flavin adenine dinucleotide oxidized + linoleic coenzyme A => Flavin adenine dinucleotide reduced + trans,cis,cis-2,9,12-octadecatrienoyl-CoA
